Kinetic measurements of one enzymatic reaction
Escherichia coli: Phosphoric monoester hydrolases (EC 3.1.3), cca (P06961). Source: The HD domain of the Escherichia coli tRNA nucleotidyltransferase has 2',3'-cyclic phosphodiesterase, 2'-nucleotidase, and phosphatase activities (PMID 15210699).
  forward direction; activated by Ni2+; rate law Michaelis-Menten; recombinant; pH 7.5, 37 °C; concentration(Ni2+) 0.0006 M, kcat 4.83 ± 0.39 s^-1, Vmax 9.667e-05 ± 7.833e-06 mol s^-1 g^-1, kcat/Km(CDP) 9110 M^-1 s^-1, Km(CDP) 0.00053 ± 9e-05 M, concentration(CDP) 0.0001 to 0.01 M
Homo sapiens: acid phosphatase (EC 3.1.3.2), ACP5 (P13686). Source: Purification and characterization of a tartrate-resistant acid phosphatase from human osteoclastomas (PMID 2775236).
  forward direction; tissue osteoclastoma cell; rate law Michaelis-Menten; pH 5.7, 25 °C; Km(CDP) 0.000606 M, concentration(CDP) 0.00025 to 0.004 M, kcat 58 s^-1, concentration(unknown compound) 0.00025 to 0.004 M, kcat/Km(CDP) 96 M^-1 s^-1

Reaction: H2O + CDP <-> Phosphate + CMP (SABIO-RK)